Ortholog: proline-rich nuclear receptor coactivator 2
KEGG ortholog K18751
Symbol: PNRC2

[Functional classification]
- KEGG Orthology (KO) > Brite Hierarchies > Protein families: genetic information processing > Messenger RNA biogenesis
- Messenger RNA biogenesis > Eukaryotic type > mRNA surveillance and transport factors > mRNA cycle factors > Common to processing body (P body) and stress granule

[Genes in model organisms]
- Homo sapiens (human): PNRC2
- Mus musculus (house mouse): Pnrc2
- Rattus norvegicus (rat): Pnrc2
- Danio rerio (zebrafish): pnrc2

[References]
- Cho H et al. Human proline-rich nuclear receptor coregulatory protein 2 mediates an interaction between mRNA surveillance machinery and decapping complex. Mol Cell 33:75-86 (2009) doi:10.1016/j.molcel.2008.11.022
